EC 6.2.1.30: phenylacetate-CoA ligase (BRENDA) (part 2 of 2)
Reaction: ATP + phenylacetate + CoA = AMP + diphosphate + phenylacetyl-CoA

Specific activity:
- fluorometric assay; Pseudomonas putida [Rodriguez-Aparacio 1991]
- no activity in acetate-grown cells; Thermus thermophilus [Erb 2008]
- 0.000076 µmol/min/mg (maximal specific activity in growing cultures); Aromatoleum evansii [Mohamed 2000]
- 0.00013 µmol/min/mg (purified recombinant enzyme, pH 7.5, 30°C); Penicillium chrysogenum [Yu 2011]
- 0.001 µmol/min/mg (below, glycerol-grown cells); Thermus thermophilus [Erb 2008]
- 0.018 µmol/min/mg (phenylacetate-grown cells); Thermus thermophilus [Erb 2008]
- 0.02 µmol/min/mg (purified recombinant enzyme); Penicillium chrysogenum [Koetsier 2008]
- 0.025 µmol/min/mg (phenylalanine-grown cells); Thermus thermophilus [Erb 2008]
- 0.199 µmol/min/mg; Penicillium chrysogenum [Kogekar 1982]
- 0.48 µmol/min/mg; Aromatoleum evansii [Mohamed 2000]
- 21 µmol/min/mg; Pseudomonas putida [Martinez-Blanco 1990]
- 24 µmol/min/mg (purified recombinant enzyme); Thermus thermophilus [Erb 2008]
- 24.4 µmol/min/mg; Pseudomonas sp. [El-Said Mohamed 1993]

Function:
- adenylated phenylacetate intermediate complexes of PaaK1 and PaaK2 occur in distinct conformations, a N-terminal microdomain may serve to recruit subsequent phenylacetate enzymes, whereas a bifunctional role is proposed for the P-loop in stabilizing the C-terminal domain in conformation 2, an extended aryl binding pocket in PaaK1 contrasts with PaaK2, overview; Burkholderia cenocepacia [Law 2011]
- conditions that lead to peroxisome proliferation but simultaneously interfere with the normal physiology of the cell may be detrimental for antibiotic production; Penicillium chrysogenum [Meijer 2010]
- conditions that lead to peroxisome proliferation but simultaneously interfere with the normal physiology of the cell may be detrimental for antibiotic production. The number of peroxisomes in a dnm1 overexpression strain variant is enhanced relative to those of wild-type controls; Penicillium chrysogenum [Meijer 2010]
- insertional mutagenesis of paaK1, which encodes phenylacetate-CoA ligase, does not result in a phenylacetate-conditional growth probably due to the presence of a putative paralogue gene paaK2; Burkholderia cenocepacia [Imolorhe 2011]
- insertional mutagenesis of paaK1, which encodes phenylacetate-CoA ligase, does not result in a phenylacetate-conditional growth probably due to the presence of a putative paralogue gene paaK2. The paaK1 deletion mutant IAI1 does not show any growth-defective phenotype in phenylacetate; Burkholderia cenocepacia [Imolorhe 2011]
- isozyme PaaK1 shows dynamic enzyme-substrate interactions. Adenylated phenylacetate intermediate complexes of PaaK1 and PaaK2 occur in distinct conformations, a N-terminal microdomain may serve to recruit subsequent phenylacetate enzymes, whereas a bifunctional role is proposed for the P-loop in stabilizing the C-terminal domain in conformation 2, an extended aryl binding pocket in PaaK1 contrasts with PaaK2, overview; Burkholderia cenocepacia [Law 2011]
- evolution (PaaK1 and PaaK2 form a unique subgroup within the adenylate-forming enzyme superfamily); Burkholderia cenocepacia [Law 2011]
- metabolism (PCL is essentially involved in the pathway of penicillin biosynthesis, overview. Conditions that lead to peroxisome proliferation but simultaneously interfere with the normal physiology of the cell may be detrimental to antibiotic production); Penicillium chrysogenum [Meijer 2010]
- metabolism (the enzyme catalyzes the second last step in penicillin N biosynthesis in microbodies, pathway overview and interorganelle intermediate transport); Penicillium sp. [Martin 2010]
- physiological function (PCL is a side-chain precursor activation enzyme essentially involved in the pathway of penicillin biosynthesis, overview); Penicillium chrysogenum [Meijer 2010]
- physiological function (in a mutant lacking a 6-phophogluconate dehydratase and therefore unable to produce 2-keto-3-deoxy-6-phosphogluconate, phenylacetyl-CoA ligase activity is high, even in the presence of glucose plus phenylacetic acid. In wild-type, phenylacetyl-CoA ligase activity is low under these conditions); Pseudomonas putida [Kim 2009]
- physiological function (isozyme PaaK1 does not play a distinct role in pathogenesis of Burkholderia cenocepacia in Caenorhabditis elegans, although the catabolic pathway for phenylacetic acid degradation is a requirement for full pathogenesis); Burkholderia cenocepacia [Imolorhe 2011]
- physiological function (the phenylacetic acid degradation pathway is the sole aerobic route for phenylacetic acid metabolism in bacteria and facilitates degradation of environmental pollutants such as styrene and ethylbenzene. The PAA pathway also is implicated in promoting Burkholderia cenocepacia infections in cystic fibrosis patients); Burkholderia cenocepacia [Law 2011]
- physiological function (the phenylacetic acid degradation pathway is the sole aerobic route for phenylacetic acid metabolism in bacteria and facilitates degradation of environmental pollutants such as styrene and ethylbenzene. The phenylacetic acid pathway also is implicated in promoting Burkholderia cenocepacia infections in cystic fibrosis patients); Burkholderia cenocepacia [Law 2011]

Expression:
- down-regulated (Dnm1 and oleate suppress PCL and penicillin production); Penicillium chrysogenum [Meijer 2010]
- up-regulated (3-hydroxyphenylacetic acid induces the phenylacetic acid degradation pathway); Burkholderia cenocepacia [Imolorhe 2011]
- up-regulated (3-hydroxyphenylacetic acid induces the phenylacetic acid degradation pathway, while 4-hydroxyphenylacetic acid does not); Burkholderia cenocepacia [Imolorhe 2011]
- up-regulated (the enzyme is induced by phenylacetate); Penicillium chrysogenum [Yu 2011]

Localisation:
- the enzyme has a peroxisomal targeting signal on its C-terminal; Penicillium chrysogenum [Wang 2007]
- microbody; Penicillium chrysogenum, Penicillium sp. [Kiel 2009, Martin 2010]
- peroxisome (it is proposed that phenylacetate-CoA ligase and isopenicillin N-acyltransferase form a peroxisomal functional complex); Penicillium chrysogenum [Lamas-Maceiras 2005]
- peroxisome (proliferation rates in strain DS17690, overview); Penicillium chrysogenum [Meijer 2010]
- peroxisome (proliferation rates in strain NRRL1951, overview); Penicillium chrysogenum [Meijer 2010]
- peroxisome (proliferation rates in strain Wis54-1255, overview); Penicillium chrysogenum [Meijer 2010]
- peroxisome (the enzyme contains a peroxisomal targeting signal 1, A-K-L, on its C terminus, indicating its peroxisomal location); Penicillium chrysogenum [Yu 2011]

Source tissue:
- Burkholderia cenocepacia utilizes 3-hydroxyphenylacetic acid and 4-hydroxyphenylacetic acid as sole carbon sources, but not exclusively through phenylacetate degradation; Burkholderia cenocepacia [Imolorhe 2011]
- high rates of phenylacetyl-CoA ligase activity when grown on phenylacetic acid or medium chain length phenylalkanoic acids with an even number of carbons in the acyl moiety. Low levels of the activity are found in extracts of cells grown on benzoic acid and glucose; Pseudomonas putida [Ward 2005]
- the expression level of phlB in the penicillin producing medium supplemented with phenylacetic acid, the side chain precursor of penicillin G, is about 2.5fold higher than that in medium without phenylacetic acid; Penicillium chrysogenum [Wang 2007]
- cell culture (maximal activity in mid-exponential growth pase); Pseudomonas sp. [El-Said Mohamed 1993]
- culture condition:L-phenylalanine-grown cell; Thermus thermophilus [Erb 2008]
- culture condition:phenylacetic acid-grown cell; Thermus thermophilus [Erb 2008]
- hypha; Penicillium chrysogenum [Meijer 2010]
- mycelium; Penicillium chrysogenum [Kogekar 1982]
- spore (germinating); Penicillium chrysogenum [Meijer 2010]

Variants:
- construction of mutants with substrate binding pocket residues exchanged for alanine, the mutants show altered kinetics, overview; Penicillium chrysogenum [Koetsier 2008]
- construction of paaF mutants; Pseudomonas sp. [del Peso-Santos 2008]
- contruction of paak1 deletion mutant IAI1, insertional mutagenesis of paaK1, which encodes phenylacetate-CoA ligase, does not result in a phenylacetate-conditional growth; Burkholderia cenocepacia [Imolorhe 2011]
- generation of peroxisome-deficient, non-oleate-utilizing mutants S2201 to S2204 from Wis54-1255 spores; Penicillium chrysogenum [Meijer 2010]
- F307A (site-directed mutagenesis, the mutant shows an increased Km for phenoxyacetic acid compared to the wild-type enzyme); Penicillium chrysogenum [Koetsier 2008]
- F335A (site-directed mutagenesis, the mutant shows an increased Km for phenoxyacetic acid compared to the wild-type enzyme); Penicillium chrysogenum [Koetsier 2008]
- V270A (site-directed mutagenesis, the mutant activity is similar to the wild-type enzyme); Penicillium chrysogenum [Koetsier 2008]
- V370A (site-directed mutagenesis, the mutant activity is similar to the wild-type enzyme); Penicillium chrysogenum [Koetsier 2008]
- Y267A (site-directed mutagenesis, the mutant shows an increased Km for phenoxyacetic acid compared to the wild-type enzyme); Penicillium chrysogenum [Koetsier 2008]

Subunits:
- enzyme structure modelling of wild-type and mutant enzymes using the crystal structure of the luciferase from firefly species Luciola cruciata as template, PDB ID 2D1S; Penicillium chrysogenum [Koetsier 2008]
- x * 61635, sequence calculation; Penicillium chrysogenum [Yu 2011]
- x * 62600, recombinant enzyme, SDS-PAGE; Penicillium chrysogenum [Koetsier 2008]
- x * 62638, calculated from sequence; Penicillium chrysogenum [Wang 2007]
- x * 64000, SDS-PAGE; Penicillium chrysogenum [Wang 2007]
- dimer (2 * 51000, recombinant enzyme, SDS-PAGE); Thermus thermophilus [Erb 2008]
- monomer (1 * 48000, SDS-PAGE); Pseudomonas putida [Martinez-Blanco 1990]
- monomer (1 * 50000, SDS-PAGE); Pseudomonas sp., Aromatoleum evansii [El-Said Mohamed 1993, Mohamed 2000]
- monomer (x * 48750, calculation from nucleotide sequence); Aromatoleum evansii [Mohamed 2000]

Molecular weight:
- 110000 Da (recombinant enzyme, gel filtration); Thermus thermophilus [Erb 2008]
- 48000 Da (gel filtration); Pseudomonas putida [Martinez-Blanco 1990]
- 48750 Da (x * 48750, calculation from nucleotide sequence); Aromatoleum evansii [Mohamed 2000]
- 50000 Da (1 * 50000, SDS-PAGE); Pseudomonas sp., Aromatoleum evansii [El-Said Mohamed 1993, Mohamed 2000]
- 51000 Da (2 * 51000, recombinant enzyme, SDS-PAGE); Thermus thermophilus [Erb 2008]
- 52000 Da (gel filtration); Pseudomonas sp., Aromatoleum evansii [El-Said Mohamed 1993, Mohamed 2000]
- 61635 Da (x * 61635, sequence calculation); Penicillium chrysogenum [Yu 2011]
- 62600 Da (x * 62600, recombinant enzyme, SDS-PAGE); Penicillium chrysogenum [Koetsier 2008]
- 62638 Da (x * 62638, calculated from sequence); Penicillium chrysogenum [Wang 2007]
- 64000 Da (x * 64000, SDS-PAGE); Penicillium chrysogenum [Wang 2007]

pH optimum:
- 6.8; Penicillium chrysogenum [Kogekar 1982]
- 7-8.5; Pseudomonas putida [Martinez-Blanco 1990]
- 7.5 (assay at); Penicillium chrysogenum [Yu 2011]
- 7.5-8; Thermus thermophilus [Erb 2008]
- 8-8.5; Aromatoleum evansii [Mohamed 2000]
- 8.2 (assay at); Pseudomonas sp. [del Peso-Santos 2008]
- 8.5; Pseudomonas sp., Penicillium chrysogenum [El-Said Mohamed 1993, Koetsier 2008]

pH range:
- 6-9; Thermus thermophilus [Erb 2008]
- 7-9 (pH 9: 55% of maximal activity, pH 9.0: 50% of maximal activity); Aromatoleum evansii [Mohamed 2000]
- 8.5-9 (pH 8.5: activity maximum, pH 9.0: 50% of maximal activity); Pseudomonas sp. [El-Said Mohamed 1993]

Temperature optimum:
- 30 °C; Pseudomonas putida [Martinez-Blanco 1990]
- 30 °C (assay at); Penicillium chrysogenum [Yu 2011]
- 35-40 °C; Penicillium chrysogenum [Koetsier 2008]
- 37 °C; Penicillium chrysogenum [Kogekar 1982]
- 75 °C; Thermus thermophilus [Erb 2008]

Temperature range:
- 32-42 °C (32°C: about 40% of maximal activity, 42°C: about 40% of maximal activity); Penicillium chrysogenum [Kogekar 1982]
- 50-90 °C; Thermus thermophilus [Erb 2008]

pI:
- 5.4 (isoelectric focusing); Pseudomonas putida [Martinez-Blanco 1990]
- 6.1 (isoelectric focusing); Aromatoleum evansii [Mohamed 2000]
- 7.66 (sequence calculation); Penicillium chrysogenum [Yu 2011]
- 8.34 (calculated from sequence); Penicillium chrysogenum [Wang 2007]

Thermal stability:
- glycerol, 20% v/v, ATP, MgCl2 or phenylacetic acid protects against thermal inactivation; Pseudomonas putida [Martinez-Blanco 1990]
- 20 °C (45 min stable, about 15% loss of activity after 60 min); Pseudomonas putida [Martinez-Blanco 1990]
- 25 °C (30 min, about 20% loss of activity); Pseudomonas putida [Martinez-Blanco 1990]
- 30 °C (60 min, about 40% loss of activity); Pseudomonas putida [Martinez-Blanco 1990]
- 37 °C (60 min, about 75% loss of activity); Pseudomonas putida [Martinez-Blanco 1990]
- 45 °C (15 min, about 90% loss of activity); Pseudomonas putida [Martinez-Blanco 1990]

Stability:
- 2-mercaptoethanol stabilizes; Penicillium chrysogenum [Kogekar 1982]
- enzyme is rather labile and requires the presence of glycerol and/or phenylacetate for stabilization; Pseudomonas sp. [El-Said Mohamed 1993]
- presence of 200 mM NaCl is essential for the stability of the enzyme and storage or conversions in buffer lacking NaCl resulted in rapid loss of activity; Penicillium chrysogenum [Koetsier 2008]
- purified enzyme is sensitive to repeated freezing; Pseudomonas putida, Pseudomonas sp. [Martinez-Blanco 1990, El-Said Mohamed 1993]
- repeated freezing and thawing inactivates; Penicillium chrysogenum [Kogekar 1982]
- sucrose stabilizes; Penicillium chrysogenum [Kogekar 1982]

Storage:
- -20°C or -70°C, 70% loss of activity after 1 week; Pseudomonas sp. [El-Said Mohamed 1993]
- -20°C, 10% glycerol, activity is retained for 2 months without remarkable loss of activity; Aromatoleum evansii [Mohamed 2000]
- -20°C, crude enzyme is stable in presence of glycerol for 2-3 weeks, more than 50% loss of activity of the purified enzyme; Pseudomonas putida [Martinez-Blanco 1990]
- -20°C, purified recombinant protein in TANG buffer, several months without significant loss of activity; Penicillium chrysogenum [Koetsier 2008]
- 0°C, 24 h, very little activity retained, sucrose and 2-mercaptoethanol stabilize; Penicillium chrysogenum [Kogekar 1982]
- 4°C, 10% glycerol, 65% of the activity is recovered after 72 h; Aromatoleum evansii [Mohamed 2000]
- 4°C, 90% loss of activity after 1 day without glycerol, plus 10% glycerol, half-life: 2 days, plus 5 mM phenylacetate, half-life: 1 week, plus 35% glycerol, half-life: 2 weeks; Pseudomonas sp. [El-Said Mohamed 1993]
- 4°C, purified recombinant enzyme, 72 h no loss of activity, in the presence of 10% glycerol stable for up to 3 weeks; Thermus thermophilus [Erb 2008]

Oxidation stability:
- insensitive to oxygen; Pseudomonas sp. [El-Said Mohamed 1993]

Crystal structure:
- adenylated phenylacetate intermediate complex of purified recombinant His-tagged PaaK2, sitting drop vapor diffusion method, 12 mg/ml protein in 20 mM HEPES, pH 8.3, 10 mM NaCl, 3 mM 2-mercaptoethanol, 2% glycerol, 3 mM MgCl2, and 3 mM ATP, is mixed with 17% w/v PEG 6000, 0.1 M HEPES, pH 7.5, 0.1 M KCl, and 2.5% glycerol, X-ray diffraction structure determination and analysis at 1.90 A resolution; Burkholderia cenocepacia [Law 2011]
- purified recombinant His-tagged selenomethionine derivative of PaaK1 in complex with ATP and adenylated phenylacetate intermediate complex of purified recombinant His-tagged PaaK1, sitting drop vapor diffusion method, 12 mg/ml protein in 20 mM HEPES, pH 8.3, 10 mM NaCl, 3 mM 2-mercaptoethanol, 2% glycerol, 3 mM MgCl2, and 3 mM ATP, is mixed with 20-25% PEG 3350, 200 mM potassium thiocyanate, and 5% glycerol. Crystals of PaaK1 are grown from 10% w/v PEG 8000, 0.1 M HEPES, pH 7.5, and 8.0% v/v ethylene glycol, X-ray diffraction structure determination and analysis at 1.6 A and 1.92 A resolution, respectively; Burkholderia cenocepacia [Law 2011]

Cloning:
- expression in Escherichia coli and Penicillium chrysogenum; Pseudomonas putida [Minambres 1996]
- for the visualization of peroxisomes by fluorescence microscopy, the peroxisomal targeting signal 1, PTS1, Ser-Lys-Leu, SKL, is fused to the extreme C-terminus of green fluorescent protein and DsRed, construction of plasmid pGBRH2-GFP-SKL, expression under the control of the strong Penicillium chrysogenum pcbC promoter, or by the lower-level, constitutive Aspergillus nidulans gpdA promoter in strain DS54465, an DELTAhdfA derivative of DS17690, transformation of protoplasts, overview; Penicillium chrysogenum [Meijer 2010]
- gene paaK, DNA and amino acid sequence determination, expression of His6-tagged enzyme in Escherichia coli; Thermus thermophilus [Erb 2008]
- gene paaK1 is encoded in the paaFZJGIK1 operon located on the chromosome 1; Burkholderia cenocepacia [Imolorhe 2011]
- gene paaK1, paaK1 is a single copy gene, recombinant expression of His-tagged isozyme PaaK1 in Escherichia coli strain BL21Star(DE3), expression of selenomethionine-labeled PaaK1 in Escherichia coli strain 834(DE3); Burkholderia cenocepacia [Law 2011]
- gene paaK2 is encoded in the paaHK2paaG operon located on the chromosome 2; Burkholderia cenocepacia [Imolorhe 2011]
- gene paaK2, recombinant expression of His-tagged isozyme PaaK2 in Escherichia coli strain BL21Star(DE3); Burkholderia cenocepacia [Law 2011]
- gene phl, sequence analysis, functional expression as C-terminally His6-tagged maltose binding protein fusion in Escherichia coli, expression of His-tagged mutants; Penicillium chrysogenum [Koetsier 2008]
- gene phlC, cloning from DNA library in lambda ZAP II, DNA and amino acid sequence determination and analysis, recombinant expression of C-terminally His8-tagged enzyme in Escherichia coli strain BL21 (DE3)-RP, subcloning in Escherichia coli strain DH5alpha, real-time quantitative RT-PCR expression analysis; Penicillium chrysogenum [Yu 2011]
- genes paaF, DNA and amino acid sequence determination, strain Y2 is unique in having three paaF genes located within two complete copies of the paa gene clusters. Expression of both paaF and paaF3 is controlled by the PaaX repressor, expression analysis, overview, gene paaF2, adjacent to the StyS/StyR regulatory genes, belongs to the StyR regulon and is not subject to repression by PaaX, and the PpaaF2 promoter region contains a putative StyR binding site; Pseudomonas sp. [del Peso-Santos 2008]
- overexpression in Escherichia coli; Penicillium chrysogenum [Wang 2007]

Purification:
- recombinant C-terminally His6-tagged maltose binding protein fusion from Escherichia coli by nickel affinity chromatography, the MBP is cleaved off by factor Xa, imidazole is eliminated by gel filtration, recombinant His-tagged mutants; Penicillium chrysogenum [Koetsier 2008]
- recombinant C-terminally His8-tagged enzyme from Escherichia coli strain BL21 (DE3)-RP by nickel affinity chromatography; Penicillium chrysogenum [Yu 2011]
- recombinant His-tagged isozyme PaaK1 from Escherichia coli strain BL21Star(DE3) and selenomethionine-labeled His-tagged PaaK1 from Escherichia coli strain 834(DE3) by nickel affinity chromatography, gel filtration, and anion exchange chromatography; Burkholderia cenocepacia [Law 2011]
- recombinant His-tagged isozyme PaaK2 from Escherichia coli strain BL21Star(DE3) by nickel affinity chromatography, gel filtration, and anion exchange chromatography; Burkholderia cenocepacia [Law 2011]
- recombinant His6-tagged enzyme from Escherichia coli; Thermus thermophilus [Erb 2008]
- strain KB 740; Pseudomonas sp. [El-Said Mohamed 1993]

Application:
- analysis (determination of of microbody-borne enzymes by analysis of putative microbody targeting singals and a proteomics based inventory of Penicillium chrysogenum microbody matrix proteins using nano-LC-MS/MS analysis); Penicillium chrysogenum [Kiel 2009]
- synthesis (engineering of Hansenula polymorpha for secretion of penicillin. Introduction of the Penicilliumchrysogenum gene encoding the non-ribosomal peptide synthetase delta-(L-alpha-aminoadipyl)-L-cysteinyl-D-valine synthetase in Hansenula polymorpha, results in the production of active enzyme, when co-expressed with the Bacillus subtilis sfp gene encoding a phosphopantetheinyl transferase that activates ACVS. Co-expression with the Penicillium chrysogenum genes encoding the cytosolic enzyme isopenicillin N synthase as well as the two peroxisomal enzymes isopenicillin N acyl transferase and phenylacetyl CoA ligase results in production of biologically active penicillin, which is efficiently secreted. The amount of secreted penicillin is approximately 1 mg/l. Penicillin production is decreased over 2fold in a yeast strain lacking peroxisomes); Penicillium chrysogenum [Gidijala 2009]
- synthesis (the expression of the heterologous enzyme phenylacetyl-CoA ligase, involved in catabolism of a penicillin precursor, is a useful strategy for improving the biosynthetic machinery of this fungus); Pseudomonas putida [Minambres 1996]

Names used:
- cf. 6.2.1.2; Penicillium chrysogenum [Koetsier 2008]
- PA-CoA ligase; Pseudomonas sp. [del Peso-Santos 2008]
- PAA-CoA ligase; Penicillium chrysogenum [Yu 2011]
- PaaF2; Pseudomonas sp. [del Peso-Santos 2008]
- PaaK1; Burkholderia cenocepacia [Law 2011]
- PaaK2; Burkholderia cenocepacia [Law 2011]
- PCL; Penicillium chrysogenum [Koetsier 2008, Meijer 2010]
- phenylacetyl CoA ligase; Penicillium chrysogenum [Meijer 2010]
- phenylacetyl-coenzyme A ligase; Pseudomonas sp. [del Peso-Santos 2008]
- Phl protein; Penicillium chrysogenum [Lamas-Maceiras 2005]
- phlB; Penicillium chrysogenum [Wang 2007]
- PhlC; Penicillium chrysogenum [Yu 2011]
- styrene-specific PA-CoA ligase; Pseudomonas sp. [del Peso-Santos 2008]

References:
[Martinez-Blanco 1990] Martinez-Blanco, H.; Reglero, A.; Rodriguez-Aparicio, L.B.; Luengo, J.M. Purification and biochemical characterization of phenylacetyl-CoA ligase from Pseudomonas putida (1990), J. Biol. Chem., 265, 7084-7090.
[Rodriguez-Aparacio 1991] Rodriguez-Aparacio, L.B.; Reglero, A.; Martinez-Blanco, H.; Luengo, J.M. Fluorometric determination of phenylacetyl-CoA ligase from Pseudomonas putida: a very sensitive assay for a newly described enzyme (1991), Biochim. Biophys. Acta, 1073, 431-433.
[El-Said Mohamed 1993] El-Said Mohamed, M.; Fuchs, G. Purification and characterization of phenylacetyl-coenzyme A ligase from a denitrifying Pseudomonas sp., an enzyme involved in the anaerobic degradation of phenylacetate (1993), Arch. Microbiol., 159, 544-562 (c).
[Kogekar 1982] Kogekar, R.G.; Desphpande, V.N. Biosynthesis of Penicillin in vitro: purification & properties of phenyl/phenoxyacetic acid activating enzyme (1982), Indian J. Biochem. Biophys., 19, 257-261.
[Minambres 1996] Minambres, B.; Martinez-Blanco, H.; Olivera, E.R.; Garcia, B.; Diez, B.; Barredo, J.L.; Moreno, M.A.; Schleissner, C.; Salto, F.; Luengo, J.M. Molecular cloning and expression in different microbes of the DNA encoding Pseudomonas putida U phenylacetyl-CoA ligase. Use of this gene to improve the rate of benzylpenicillin biosynthesis in Penicillium chrysogenum (1996), J. Biol. Chem., 271, 33531-33538.
[Mohamed 2000] Mohamed, M.E.S. Biochemical and molecular characterization of phenylacetate-coenzyme A ligase, an enzyme catalyzing the first step in aerobic metabolism of phenylacetic acid in Azoarcus evansii (2000), J. Bacteriol., 182, 286-294.
[Lamas-Maceiras 2005] Lamas-Maceiras, M.; Vaca, I.; Rodriguez, E.; Casqueiro, J.; Martin, J.F. Amplification and disruption of the phenylacetyl-CoA ligase gene of Penicillium chrysogenum encoding an aryl-capping enzyme that supplies phenylacetic acid to the isopenicillin N acyltransferase (2005), Biochem. J., 395, 147-155.
[Ward 2005] Ward, P.G.; KE, O.C. Induction and quantification of phenylacyl-CoA ligase enzyme activities in Pseudomonas putida CA-3 grown on aromatic carboxylic acids (2005), FEMS Microbiol. Lett., 251, 227-232.
[Wang 2007] Wang, F.Q.; Liu, J.; Dai, M.; Ren, Z.H.; Su, C.Y.; He, J.G. Molecular cloning and functional identification of a novel phenylacetyl-CoA ligase gene from Penicillium chrysogenum (2007), Biochem. Biophys. Res. Commun., 360, 453-458.
[Koetsier 2008] Koetsier, M.J.; Jekel, P.A.; van den Berg, M.A.; Bovenberg, R.A.; Janssen, D.B. Characterization of a phenylacetate-CoA ligase from Penicillium chrysogenum (2008), Biochem. J., 417, 467-476.
[Erb 2008] Erb, T.J.; Ismail, W.; Fuchs, G. Phenylacetate metabolism in thermophiles: characterization of phenylacetate-CoA ligase, the initial enzyme of the hybrid pathway in Thermus thermophilus (2008), Curr. Microbiol., 57, 27-32.
[del Peso-Santos 2008] del Peso-Santos, T.; Shingler, V.; Perera, J. The styrene-responsive StyS/StyR regulation system controls expression of an auxiliary phenylacetyl-coenzyme A ligase: implications for rapid metabolic coupling of the styrene upper- and lower-degradative pathways (2008), Mol. Microbiol., 69, 317-330.
[Kiel 2009] Kiel, J.A.; van den Berg, M.A.; Fusetti, F.; Poolman, B.; Bovenberg, R.A.; Veenhuis, M.; van der Klei, I.J. Matching the proteome to the genome: the microbody of penicillin-producing Penicillium chrysogenum cells (2009), Funct. Integr. Genomics, 9, 167-184.
[Kim 2009] Kim, J.; Yeom, J.; Jeon, C.O.; Park, W. Intracellular 2-keto-3-deoxy-6-phosphogluconate is the signal for carbon catabolite repression of phenylacetic acid metabolism in Pseudomonas putida KT2440 (2009), Microbiology, 155, 2420-2428.
[Gidijala 2009] Gidijala, L.; Kiel, J.A.; Douma, R.D.; Seifar, R.M.; van Gulik, W.M.; Bovenberg, R.A.; Veenhuis, M.; van der Klei, I.J. An engineered yeast efficiently secreting penicillin (2009), PLoS ONE, 4, e8317.
[Meijer 2010] Meijer, W.H.; Gidijala, L.; Fekken, S.; Kiel, J.A.; van den Berg, M.A.; Lascaris, R.; Bovenberg, R.A.; van der Klei, I.J. Peroxisomes are required for efficient penicillin biosynthesis in Penicillium chrysogenum (2010), Appl. Environ. Microbiol., 76, 5702-5709.
[Martin 2010] Martin, J.F.; Ullan, R.V.; Garcia-Estrada, C. Regulation and compartmentalization of beta-lactam biosynthesis (2010), Microb. Biotechnol., 3, 285-299.
[Yu 2011] Yu, Z.L.; Liu, J.; Wang, F.Q.; Dai, M.; Zhao, B.H.; He, J.G.; Zhang, H. Cloning and characterization of a novel CoA-ligase gene from Penicillium chrysogenum (2011), Folia Microbiol. (Praha), 56, 246-252.
[Imolorhe 2011] Imolorhe, I.A.; Cardona, S.T. 3-Hydroxyphenylacetic acid induces the Burkholderia cenocepacia phenylacetic acid degradation pathway - toward understanding the contribution of aromatic catabolism to pathogenesis (2011), Front. Cell. Infect. Microbiol., 1, 14.
[Law 2011] Law, A.; Boulanger, M.J. Defining a structural and kinetic rationale for paralogous copies of phenylacetate-CoA ligases from the cystic fibrosis pathogen Burkholderia cenocepacia J2315 (2011), J. Biol. Chem., 286, 15577-15585.